Caption: Schematic overview of changes induced by hypersalinity in UWO 241. Under low salinity (right), linear electron transport is dominant, where the electrons are transported between PSII and PSI through electron spillover, cytochrome b6f (cyt b6f), and plastocyanin (PC). The electrons adopt a higher energy state during light excitation in PSI and are transferred to ferrodoxin (FR), which transports electrons to NADPH oxidase, fueling NADPH synthesis. Under hypersaline conditions (left), the proteins associate into the PSI supercomplex, which stimulates cyclic electron flow, transferring excited electrons from PSI back to cytochrome b6f. The sustained cyclic electron transport does not provide electrons for NADPH synthesis, which leads to an increase in ATP production that stimulates carbon metabolism, which in turn fuels the shikimate pathway and starch synthesis.
Paper: Extreme Engineering: How Antarctic Algae Adapt to Hypersalinity. Magdalena Julkowska. Plant Physiol. 2020 Jun;183(2):427-428. PMC7271776, F1
Pathway figure: Changes induced by hypersalinity in UWO 241
